Pathway: L-methionine biosynthesis via salvage pathway
Organism: Dehalococcoides mccartyi (strain ATCC BAA-2266 / KCTC 15142 / 195) (Dehalococcoides ethenogenes (strain 195))

Class: Amino-acid biosynthesis

Sub-pathway: L-methionine from S-methyl-5-thio-alpha-D-ribose 1-phosphate
Step 1 of 6: Methylthioribose-1-phosphate isomerase, gene mtnA (DET0518), UniProt Q3Z937, EC 5.3.1.23
  5-(methylsulfanyl)-alpha-D-ribose 1-phosphate = 5-(methylsulfanyl)-D-ribulose 1-phosphate [RHEA:19989]
  Function: Catalyzes the interconversion of methylthioribose-1-phosphate (MTR-1-P) into methylthioribulose-1-phosphate (MTRu-1-P).
  Evidence for the pathway: by sequence model
